Gpr132 (MGI:MGI:1890220)
Organism: Mus musculus
Type: Gene Ontology causal activity model

Annotated activities:
- Gpr132 has G protein-coupled receptor activity [sequence similarity: PMID 9770487]
- Gpr132 acts causally upstream of or within G1/S transition of mitotic cell cycle [direct assay: PMID 9770487]
Other statements:
- Gpr132 (located in plasma membrane) [sequence similarity: PMID 9770487]